CDKN3: innate immunity interactions
Curated in InnateDB. Organism: Homo sapiens.

- CDKN3 interacts with EGR1 (physical association; CDKN3 dna). chromatin immunoprecipitation assay, monocyte, peripheral blood, PMID 19374776